One subsystem of iIT341, a genome-scale metabolic model of Helicobacter pylori 26695: 1 reaction and 1 gene.

1. 4HGLSD, EC 1.2.1.88
   L 4 Hydroxyglutamate semialdehyde + H2O + NAD+ <=> L erythro 4 Hydroxyglutamate + 2 H+ + NADH  (cytosol)
   Genes: HP0056

Subsystem: Glyoxylate Metabolism